Spheroidenone (cpd14633) in ModelSEED biochemistry

formula C41H58O2, charge 0, mass 582.0; SMILES COC(C)(C)C(=O)/C=C/C(C)=C/C=C/C(C)=C/C=C/C(C)=C/C=C/C=C(C)/C=C/C=C(\C)CC/C=C(\C)CCC=C(C)C; InChIKey ZQFURSYWJPLAJR-FZFXUSNISA-N

Synonyms: (3E)-1-methoxy-3,4-didehydro-1,2,7',8'-tetrahydro-psi,psi-caroten-2-one; (4E,6E,8E,10E,12E,14E,16E,18E,20E,22E,26E)-2-methoxy-2,6,10,14,19,23,27,31-octamethyldotriaconta-4,6,8,10,12,14,16,18,20,22,26,30-dodecaen-3-one; 3,4-didehydro-1,2,7',8-tetrahydro-1-methoxy-2-oxo-psi,psi-carotene; Spheroiden-2-one; all-trans-spheroiden-2-one; spheroiden-2-one

KEGG C15903; MetaCyc CPD-11466; ChEBI 62480

Formed in:
- O2 + Spheroidene => H2O + Spheroidenone (rxn07368, EC 1.-.-.-)
- O2 + Spheroidene + Reduced-ferredoxins <=> H2O + Spheroidenone + Oxidized-ferredoxins (rxn21022, EC 1.14.15.-)
- O2 + Reducedferredoxin + Spheroidene <=> H2O + Oxidizedferredoxin + Spheroidenone (rxn39820)
- 2,2-dihydroxyspheroidene => H2O + Spheroidenone (rxn43834)
- 2 O2 + 4 H+ + Spheroidene + 4 Reduced-ferredoxins <=> 3 H2O + Spheroidenone + 4 Oxidized-ferredoxins (rxn46342)
- 2 O2 + 4 H+ + Spheroidene + 4 reduced [2Fe-2S]-[ferredoxin] <=> 3 H2O + Spheroidenone + 4 oxidized [2Fe-2S]-[ferredoxin] (rxn50133)
Consumed in:
- H2O + Spheroidenone <=> Hydroxyspheroidenone (rxn07370, EC 4.2.1.131)